RHEA:76903: (1S)-2-methyl-cyclohexylamine + NAD(+) + H2O = 2-methylcyclohexanone + NH4(+) + NADH + H(+)

Left side:
- (1S)-2-methyl-cyclohexylamine [(1S)-2-methyl-cyclohexylammonium]: CHEBI:195387; formula C7H16N, charge 1; SMILES CC1CCCC[C@@H]1[NH3+]
- NAD(+) [NAD(1−)]: CHEBI:57540; formula C21H26N7O14P2, charge -1; SMILES NC(=O)c1ccc[n+]([C@@H]2O[C@H](COP(=O)([O-])OP(=O)([O-])OC[C@H]3O[C@@H](n4cnc5c(N)ncnc54)[C@H](O)[C@@H]3O)[C@@H](O)[C@H]2O)c1
- H2O [water]: CHEBI:15377; formula H2O, charge 0; SMILES O
Right side:
- 2-methylcyclohexanone: CHEBI:195390; formula C7H12O, charge 0; SMILES CC1CCCCC1=O
- NH4(+) [ammonium]: CHEBI:28938; formula H4N, charge 1; SMILES [NH4+]
- NADH [NADH(2−)]: CHEBI:57945; formula C21H27N7O14P2, charge -2; SMILES NC(=O)C1=CN([C@@H]2O[C@H](COP(=O)([O-])OP(=O)([O-])OC[C@H]3O[C@@H](n4cnc5c(N)ncnc54)[C@H](O)[C@@H]3O)[C@@H](O)[C@H]2O)C=CC1
- H(+) [hydron]: CHEBI:15378; formula H, charge 1; SMILES [H+]
Reaction SMILES (left to right): CC1CCCC[C@@H]1[NH3+].NC(=O)C1=CC=C[N+]([C@@H]2O[C@H](COP(=O)([O-])OP(=O)([O-])OC[C@H]3O[C@@H](N4C=NC5=C4N=CN=C5N)[C@H](O)[C@@H]3O)[C@@H](O)[C@H]2O)=C1.[H]O[H]>>CC1CCCCC1=O.[H][N+]([H])([H])[H].NC(=O)C1=CN([C@@H]2O[C@H](COP(=O)([O-])OP(=O)([O-])OC[C@H]3O[C@@H](N4C=NC5=C4N=CN=C5N)[C@H](O)[C@@H]3O)[C@@H](O)[C@H]2O)C=CC1.[H+]
Status: approved, chemically balanced.
Comment: Published in: Mayol, O., Bastard, K., Beloti, L., Frese, A., Turkenburg, J.P., Petit, J.L., Mariage, A., Debard, A., Pellouin, V., Perret, A., de Berardinis, V., Zaparucha, A., Grogan, G. and Vergne-Vaxelaire, C. A family of native amine dehydrogenases for the asymmetric reductive amination of ketones. Nature Catalysis 2 (2019) 324–333. DOI:10.1038/s41929-019-0249-z
Specific form of: a secondary alkyl amine + NAD(+) + H2O = a ketone + NH4(+) + NADH + H(+) (RHEA:74175)
